ACH-CHRN-PI3K signaling pathway
KEGG network element N01349, Homo sapiens
Type: Reference

[Definition]
ACh -> CHRNA7 -> PI3K -> PIP3 -> AKT

[Steps]
1. ACh (Acetylcholine) activates CHRNA7.
2. CHRNA7 activates PI3K (PIK3CA, PIK3CB, PIK3CD).
3. PI3K leads to PIP3 (Phosphatidylinositol-3, 4, 5-trisphosphate).
4. PIP3 activates AKT (AKT1, AKT2, AKT3).

[Metabolites]
* Acetylcholine (C01996)
* Phosphatidylinositol-3,4,5-trisphosphate (C05981)

[Genes]
* CHRNA7; cholinergic receptor nicotinic alpha 7 subunit (GeneID 1139)
* PIK3CA; phosphatidylinositol-4,5-bisphosphate 3-kinase catalytic subunit alpha (GeneID 5290)
* PIK3CB; phosphatidylinositol-4,5-bisphosphate 3-kinase catalytic subunit beta (GeneID 5291)
* PIK3CD; phosphatidylinositol-4,5-bisphosphate 3-kinase catalytic subunit delta (GeneID 5293)
* AKT1; AKT serine/threonine kinase 1 (GeneID 207)
* AKT2; AKT serine/threonine kinase 2 (GeneID 208)
* AKT3; AKT serine/threonine kinase 3 (GeneID 10000)

[Network maps]
* PI3K signaling (cancer) (nt06214)

[References]
* Wu CH et al. Nicotinic acetylcholine receptor-based blockade: applications of molecular targets for cancer therapy. Clin Cancer Res 17:3533-41 (2011) doi:10.1158/1078-0432.CCR-10-2434
* Gankhuyag N et al. The Role of Nitrosamine (NNK) in Breast Cancer Carcinogenesis. J Mammary Gland Biol Neoplasia 22:159-170 (2017) doi:10.1007/s10911-017-9381-z
* Akaike A and Izumi Y. Overview In "Nicotinic Acetylcholine Receptor Signaling in Neuroprotection", pp. 1-15, Singapore, Springer (2018) doi:10.1007/978-981-10-8488-1
* Dajas-Bailador F and Wonnacott S. Nicotinic acetylcholine receptors and the regulation of neuronal signalling. Trends Pharmacol Sci 25:317-24 (2004) doi:10.1016/j.tips.2004.04.006
